# Paromomycin Action Pathway (New) (PW126025)

Organism: Homo sapiens
Category: Drug Action

## Description
Paromomycin is an aminoglycoside antibiotic that is commonly used to treat acute or chronic intestinal amebiasis and also used in adjunction for managing hepatic comas. It is produced from Streptomyces rimosus var. paromomycinus and acts to inhibit protein synthesis by binding to 16S ribosomal RNA. This halts protein synthesis as paramomycin binds to the A site which impairs any further addition to the polypeptide chain as the tRNA cannot bind to the A site and take on the growing polypeptide chain whilst also adding the amino acid it carrys to the chain. This leads to early termination of the polypeptide leading to a non functional protein being produced, continously inhibition leads to accumulation of defective proteins and bacterial death.

## Genes in the diagram
rpsJ

## Compounds and other labels in the diagram
Amino acid; Bacterial Ribosome; Paromomycin; Peptide; Protein

## References
PMID 31182884, PMID 19221595, PMID 7886779, PMID 29126136